APEH (Homo sapiens): relations recorded in Comparative Toxicogenomics Database
This database curates links between chemicals and genes. Its gene-to-gene pairs are inferred by rule, often only because both genes are linked to the same chemical, so the cited papers may not show a direct effect.

APEH controls consumption of Valproic acid glucuronide [PMID 20551238].
APEH has its expression controlled by INS [PMID 28628672].
APEH is affected by 2,2',4,4'-Tetrabromodiphenyl ether [PMID 31675489]; 3,3',5,5'-tetrabromobisphenol A [PMID 31675489]; 3-isobutyl-1-methyl-7H-xanthine [PMID 28628672]; 4,4'-sulfonyldiphenol [PMID 28628672, 34186270]; Bisphenol B [PMID 34186270]; CGP 52608 [PMID 28238834]; Copper [PMID 20971185]; FR900359 [PMID 37730182]; Nicotine [PMID 16949557]; Selenium [PMID 19244175]; acrylamide [PMID 32763439]; aflatoxin B1 [PMID 27153756]; aristolochic acid A [PMID 33212167]; bisphenol A [PMID 21786754, 29275510, 30816183, 30903817, 31675489, 32528016 and 2 more]; bisphenol F [PMID 34186270]; cadmium atom [PMID 35301059]; caffeine [PMID 35688186]; carbamazepine [PMID 25979313]; carbapenems [PMID 20551238]; chloropicrin [PMID 26352163]; cisplatin [PMID 27392435]; cobalt dichloride [PMID 19320972, 19376846]; copper(II) sulfate [PMID 19549813]; cyclosporin A [PMID 20106945, 25562108]; dexamethasone [PMID 28628672].
APEH is affected by diazinon [PMID 22964155]; dichlorvos [PMID 10953051, 15888665, 19379766]; doxorubicin [PMID 29803840]; formaldehyde [PMID 23649840]; indometacin [PMID 28628672]; ivermectin [PMID 32959892]; lithium chloride [PMID 23527032]; naled [PMID 15888665]; paracetamol [PMID 21420995]; temozolomide [PMID 31758290]; urethane [PMID 28818685]; valproic acid [PMID 21427059, 23179753].
APEH is in a complex with RORA.